Organism: Shewanella piezotolerans (strain WP3 / JCM 13877)

Sub-pathway: 5-aminolevulinate from L-glutamyl-tRNA(Glu)
Step 1 of 2: Glutamyl-tRNA reductase, gene hemA (swp_3892), UniProt B8CQV3, EC 1.2.1.70
  (S)-4-amino-5-oxopentanoate + tRNA(Glu) + NADP(+) = L-glutamyl-tRNA(Glu) + NADPH + H(+) [RHEA:12344]
  Function: Catalyzes the NADPH-dependent reduction of glutamyl-tRNA(Glu) to glutamate 1-semialdehyde (GSA).
  Evidence for the pathway: by sequence model
Step 2 of 2: Glutamate-1-semialdehyde 2,1-aminomutase, gene hemL (swp_1129), UniProt B8CJG4, EC 5.4.3.8
  (S)-4-amino-5-oxopentanoate = 5-aminolevulinate [RHEA:14265]
  Cofactors: pyridoxal 5'-phosphate
  Location: Cytoplasm
  Evidence for the pathway: by sequence model

Sub-pathway: coproporphyrinogen-III from 5-aminolevulinate
Step 4 of 4: Uroporphyrinogen decarboxylase, gene hemE (swp_4737), UniProt B8CTX5, EC 4.1.1.37
  uroporphyrinogen III + 4 H(+) = coproporphyrinogen III + 4 CO2 [RHEA:19865]
  Location: Cytoplasm
  Function: Catalyzes the decarboxylation of four acetate groups of uroporphyrinogen-III to yield coproporphyrinogen-III.
  Evidence for the pathway: by sequence model

Sub-pathway: protoporphyrinogen-IX from coproporphyrinogen-III (O2 route)
Step 1 of 1: Oxygen-dependent coproporphyrinogen-III oxidase, gene hemF (swp_0064), UniProt B8CHB9, EC 1.3.3.3
  coproporphyrinogen III + O2 + 2 H(+) = protoporphyrinogen IX + 2 CO2 + 2 H2O [RHEA:18257]
  Cofactors: a divalent metal cation
  Location: Cytoplasm
  Function: Involved in the heme biosynthesis. Catalyzes the aerobic oxidative decarboxylation of propionate groups of rings A and B of coproporphyrinogen-III to yield the vinyl groups in protoporphyrinogen-IX.
  Evidence for the pathway: by sequence model

Pathway: protoporphyrin-IX biosynthesis (porphyrin-containing compound metabolism) in Shewanella piezotolerans (strain WP3 / JCM 13877).
